BARX1 (BARX homeobox 1)
Signalling relations curated in SPIKE. Organism: Homo sapiens.

- Interacts with: CPAP (IP) [PMID 16713569]; C1QBP (IP) [PMID 16713569]; CCNK (IP) [PMID 16713569]; CSTF2 (IP) [PMID 16713569]